# SNAP 37889
Type: synthetic organic

Targets:
GAL2 receptor [GALR2] (antagonist; pKi 5.0; human; PMID 16287967)
GAL3 receptor [GALR3] (antagonist, selective; pKi 7.8-7.8; human; PMID 16287967, 16789730, 16730981)